MNXR198499: S-adenosyl-L-methionine:3-(all-trans-octaprenyl)benzene-1,2-diol 2-O-methyltransferase

Reaction: S-adenosyl-L-homocysteine + 2-Octaprenyl-6-methoxyphenol + H(+) = S-adenosyl-L-methionine + 2-Octaprenyl-6-hydroxyphenol
Mass and charge balanced.
Compounds:
- S-adenosyl-L-homocysteine (MNXM1102167; chebi:57856), C14H20N6O5S, charge 0, SMILES NC1=NC=NC2=C1N=CN2[C@@H]1O[C@H](CSCC[C@H]([NH3+])C(=O)[O-])[C@@H](O)[C@H]1O
- 2-Octaprenyl-6-methoxyphenol (MNXM1368662; keggC:C05812), C47H72O2, charge 0, SMILES COC1=CC=CC(C/C=C(\C)CC/C=C(\C)CC/C=C(\C)CC/C=C(\C)CC/C=C(\C)CC/C=C(\C)CC/C=C(\C)CCC=C(C)C)=C1O
- H(+) (MNXM1; mnx:PROTON), H, charge 1, SMILES [H+]
- S-adenosyl-L-methionine (MNXM1363767; chebi:59789), C15H23N6O5S, charge 1, SMILES C[S+](CC[C@H]([NH3+])C(=O)[O-])C[C@H]1O[C@@H](N2C=NC3=C2N=CN=C3N)[C@H](O)[C@@H]1O
- 2-Octaprenyl-6-hydroxyphenol (MNXM1368539; keggC:C05811), C46H70O2, charge 0, SMILES CC(C)=CCC/C(C)=C/CC/C(C)=C/CC/C(C)=C/CC/C(C)=C/CC/C(C)=C/CC/C(C)=C/CC/C(C)=C/CC1=C(O)C(O)=CC=C1
EC numbers: 2.1.1.222 (2-polyprenyl-6-hydroxyphenol methylase)

The same reaction in each source database:
- KEGG R04988 (S-adenosyl-L-methionine:3-(all-trans-octaprenyl)benzene-1,2-diol 2-O-methyltransferase): 2-Octaprenyl-6-hydroxyphenol + S-Adenosyl-L-methionine <=> 2-Octaprenyl-6-methoxyphenol + S-Adenosyl-L-homocysteine
